Reaction: Veratryl alcohol + 3-Phenylpropionaldehyde <-> Veratraldehyde + 3-Phenyl-1-propanol (SABIO-RK)

Rhodococcus erythropolis: NDMA-dependent alcohol dehydrogenase (EC 1.1.99.36).
  - 3-Phenylpropionaldehyde + Veratryl alcohol => Veratraldehyde + 3-Phenyl-1-propanol; rate law Allosteric feedback inhibition; pH 7, 20 °C; Km(3-Phenylpropionaldehyde) 0.00014 M, Ki(3-Phenylpropionaldehyde) 0.00041 M, concentration(Veratryl alcohol) 0.001 M, Vmax 0.0001387 mol s^-1 g^-1, Vmax/Km(3-Phenylpropionaldehyde) 983.3 s^-1 g^-1